Organism: Homo sapiens
Location: Cell membrane; Multi-pass membrane protein
General function: Involved in G-protein coupled receptor protein signaling pathway
Specific function: High affinity receptor for INSL5. Also acts as receptor for RLN3/relaxin-3, as well as bradykinin and kallidin. Binding of the ligand inhibit cAMP accumulation
Domains: 7tm_1 (PF00001)

Associated metabolites
Cyclic AMP; Bradykinin; Kallidin

Gene Ontology
Component: integral to membrane; intrinsic to membrane; membrane part; cell part
Function: peptide receptor activity; peptide receptor activity, g-protein coupled; angiotensin receptor activity; angiotensin type ii receptor activity; molecular transducer activity; receptor activity; signal transducer activity
Process: g-protein coupled receptor protein signaling pathway; cell surface receptor linked signaling pathway; signaling pathway; signaling

References
PMID 15489334, PMID 16710414, PMID 12044878, PMID 14522967, PMID 14623098, PMID 14530218, PMID 15525639

Protein: Relaxin-3 receptor 2 (gene RXFP4, UniProt Q8TDU9, HMDBP08168, locus 1q22); also called G-protein coupled receptor 100, G-protein coupled receptor GPCR142, Insulin-like peptide INSL5 receptor, RLN3 receptor 2, Relaxin family peptide receptor 4